Organism: Homo sapiens
Source: UniProt keyword, keyword

Members (14):
1. ADGRV1, ARSG, CDH23, CIB2, CLRN1, ESPN, HARS1, MYO7A, PCDH15, PDZD7, USH1C, USH1G, USH2A, WHRN

Category: Usher syndrome